cers2b (ZFIN:ZDB-GENE-110408-40)
GO-CAM causal activity model. Organism: Danio rerio.

Annotated activities:
- cers2b acts causally upstream of or within cellular response to ceramide [PMID 28956531]